glycine_serine_threonine metabolism in an organism that the file does not name
Subsystem of OptFlux repository model iSR432, a genome-scale metabolic model of an organism that the file does not name. It holds 6 reactions.

1. homoserinekinase (HSK), EC 2.7.1.39
   ATP C10H12N5O13P3 + hom-L => ADP C10H12N5O10P2 + H+ + O-Phospho-L-homoserine  (cytosol)

2. threoninesynthase (THRS), EC 4.2.3.1
   H2O + O-Phospho-L-homoserine => Phosphate + thr-L  (cytosol)

3. phosphoglyceratedehydrogenase (PGCD), EC 1.1.1.95
   3-Phospho-D-glycerate + NAD+ => 3-Phosphohydroxypyruvate + H+ + NADH  (cytosol)

4. phosphoserinetransaminase (PSERT), EC 2.6.1.52
   3-Phosphohydroxypyruvate + glu-L => 2-Oxoglutarate + pser-L  (cytosol)

5. phosphoserinephosphatase(L-serine) (PSP_L), EC 3.1.3.3
   H2O + pser-L => Phosphate + ser-L  (cytosol)

6. glycinehydroxymethyltransferase,reversible (GHMT2r), EC 2.1.2.1
   ser-L + 5,6,7,8-Tetrahydrofolate <=> Glycine + H2O + 5,10-Methylenetetrahydrofolate  (cytosol)